Operon: ryeA
Organism: Escherichia coli K-12 MG1655
Source: RegulonDB 14.5
Location: 1923066-1923337, forward strand
Promoter sequences: the transcription start is the capital letter

Genes in order:
1. ryeA (b4432): small antisense RNA RyeA

Transcription units:
- ryeA, from promoter ryeAp (sigma70), start -2 from ryeA, sequence cttaacaagaatgttaaaaaacgctggactcagacagtagagtgtgtgttatggttgactAtaaagtcagcgaaggaaatg. Strong evidence, PMID 11448770.
